4-Phospho-L-aspartate (cpd01977) in ModelSEED biochemistry

formula C4H6NO7P, charge -2, mass 212.0; SMILES [NH3+][C@@H](CC(=O)OP(=O)([O-])[O-])C(=O)[O-]; InChIKey IXZNKTPIYKDIGG-REOHCLBHSA-L

Synonyms: (2S)-2-ammonio-4-oxo-4-(phosphonatooxy)butanoate; (2S)-2-azaniumyl-4-oxo-4-(phosphonatooxy)butanoate; 4-phosphonato-L-aspartate; L-4-Aspartyl phosphate; L-4-aspartyl phosphate; L-aspartyl-4-P; L-aspartyl-4-phosphate; L-aspartyl-beta-phosphate

KEGG C03082; MetaCyc L-BETA-ASPARTYL-P; ChEBI 57535; BiGG 4pasp

Formed in:
- ATP + L-Aspartate <=> ADP + 4-Phospho-L-aspartate (rxn00337, EC 2.7.2.4)
- NADP + Phosphate + L-Aspartate4-semialdehyde <=> NADPH + H+ + 4-Phospho-L-aspartate (rxn01643, EC 1.2.1.11)
- 4-Phospho-L-aspartate [inside] <=> 4-Phospho-L-aspartate [outside] (rxn33202)